An enzyme

Reaction:
  an NDP-glycose + an acceptor = a glycosylated acceptor + NDP

Substrates:
  NDP-glycose; acceptor

Products:
  glycosylated acceptor; NDP

Name of this enzyme: NDP-glycosyltransferase
EC 2.4.1.384
Class: Transferases > Glycosyltransferases > Hexosyltransferases
Systematic name: NDP-glycose:acceptor glycosyltransferase
Also called: yjiC (gene name)

Comment:
  The enzyme, characterized from the bacterium Bacillus licheniformis DSM-13, is an extremely promiscuous glycosyltransferase. It can accept ADP-, GDP-, CDP-, TDP-, or UDP-activated glycose molecules as donors, and can glycosylate a large number of substrates, catalysing O-, N-, or S-glycosylation. While D-glucose is the primarily reported sugar being transferred, the enzyme has been shown to transfer D-galactose, 2-deoxy-D-glucose, N-acetyl-D-glucosamine, N-acetyl-D-galactosamine, L-fucose, L-rhamnose, D-glucuronate, and D-viosamine.

Orthologs:
  NDP-glycosyltransferase (yjiC, K25230)

History:
  EC 2.4.1.384 created 2021

References:
  Pandey RP et al. Probing 3-hydroxyflavone for in vitro glycorandomization of flavonols by YjiC. Appl Environ Microbiol 79:6833-8 (2013) PMID:23974133
  Pandey RP et al. Assessing acceptor substrate promiscuity of YjiC-mediated glycosylation toward flavonoids. Carbohydr Res 393:26-31 (2014) PMID:24893262
  Pandey RP et al. Enzymatic Biosynthesis of Novel Resveratrol Glucoside and Glycoside Derivatives. Appl Environ Microbiol 80:7235-43 (2014) PMID:25239890
  Parajuli P et al. Enzymatic synthesis of epothilone A glycosides. AMB Express 4:31 (2014) PMID:24949266
  Pandey RP et al. Donor specificity of YjiC glycosyltransferase determines the conjugation of cytosolic NDP-sugar in in vivo glycosylation reactions. Enzyme Microb Technol 91:26-33 (2016) PMID:27444326
  Bashyal P et al. Exploring the Nucleophilic N- and S-Glycosylation Capacity of Bacillus licheniformis YjiC Enzyme. J Microbiol Biotechnol 30:1092-1096 (2020) PMID:32238768
